The Nanoparticle Blockage-enabled Nanopore Gating with Tunable Memory (NpNp) Family (TC 1.D.182)
============================================================

Transporter Classification Database family. Class 1: Channels/Pores; subclass 1.D: Non-Ribosomally Synthesized Channels.

The Nanoparticle Blockage-enabled Nanopore Gating with Tunable Memory (NpNp) Family

Biological nanochannels operate in organisms to control mass transmembrane transport. Inspired by biological nanochannels, intelligent artificial solid-state nanopores have been constructed with the development of nanotechnology. Light-controlled nanopores exhibit unique advantages as ion and molecular transport can be regulated remotely, spatially and temporally. Light-controlled solid-state nanopores can be divided into light-regulated ion channels with ion gating and ion rectification functions, and light-driven ion pumps with active ion transport property. In a review, Lu et al. 2022 presented a systematic overview of light-controlled ion channels and ion pumps according to the photo-responsive components in the system. Then, the related applications of solid-state nanopores for molecular sensing, water purification and energy conversion are discussed. A brief conclusion with short outlook are offered for future development of the field.

Gated protein channels act as rapid, reversible, and fully-closeable nanoscale valves to gate chemical transport across a cell membrane. Yazbeck et al. 2022 reported a rapid and reversible nanopore gating strategy based on controlled nanoparticle blockage. By using rigid or soft nanoparticles, they respectively achieved a trapping blockage gating mode with volatile memory where gating is realized by electrokinetically trapped nanoparticles near the pore and contact blockage gating modes with nonvolatile memory where gating is realized by a nanoparticle physically blocking the pore. This gating strategy can respond to an external voltage stimulus (∼200 mV) or pressure stimulus (∼1 atm) with response time down to milliseconds (Yazbeck et al. 2022).